SMc04260 regulon
Sinorhizobium meliloti 1021, RegPrecise 3

Biological process: Sugar utilization
Regulator family: LacI
Regulator locus tag: SMc04260
Regulog: SMc04260 - Rhizobiales
Regulator type: Transcription factor
Regulation mode: repressor
Size: 8 genes in 2 operons
Method: comparative genomics reconstruction; positions are relative to the first gene's start codon

Regulated operons:
Operon SMc04260
  Site: CTACTGTATCGTTACAGATT at -143 (score 5.6)
  SMc04260: Transcriptional regulator, LacI family
Operon SMc04259-SMc04258-SMc04257-SMc04256-manB-COG1082-COG0673
  Site: TTACGGCAACGTTACAGTGA at -32 (score 5.7)
  SMc04259: Sugar ABC transporter, substrate-binding protein
  SMc04258: Sugar ABC transporter, inner membrane protein
  SMc04257: Sugar ABC transporter, inner membrane protein
  SMc04256: Sugar ABC transporter, ATP-binding protein
  manB (SMc04255): Beta-mannosidase (EC 3.2.1.25)
  COG1082 (SMc04254): Sugar phosphate isomerases/epimerases
  COG0673 (SMc04253): Predicted dehydrogenases and related proteins
